Aldh7a1 (MGI:MGI:108186)
Organism: Mus musculus
Type: Gene Ontology causal activity model

Other statements:
- Aldh7a1 (located in mitochondrion (part of brain)) [high throughput direct assay: PMID 14651853]
- Aldh7a1 (located in mitochondrion (part of heart)) [high throughput direct assay: PMID 14651853]
- Aldh7a1 (located in mitochondrion (part of liver)) [high throughput direct assay: PMID 14651853]
- Aldh7a1 (located in mitochondrion (part of metanephros)) [high throughput direct assay: PMID 14651853]
- Aldh7a1 (located in mitochondrion) [high throughput direct assay: PMID 18614015]